MNXR158427: Acyl Coenzyme A Oxidase

Reaction: (25S)-3alpha,7alpha,12alpha-trihydroxy-5beta-cholestan-26-oyl-CoA + 4 H(+) + O2 = 3alpha,7alpha,12alpha-trihydroxy-5beta-cholest-24-en-26-oyl-CoA + H2O2
Mass and charge balanced.
Compounds:
- (25S)-3alpha,7alpha,12alpha-trihydroxy-5beta-cholestan-26-oyl-CoA (MNXM1103883; chebi:77251), C48H76N7O20P3S, charge -4, SMILES C[C@H](CCC[C@H](C)C(=O)SCCNC(=O)CCNC(=O)[C@H](O)C(C)(C)COP(=O)([O-])OP(=O)([O-])OC[C@H]1O[C@@H](N2C=NC3=C2N=CN=C3N)[C@H](O)[C@@H]1OP(=O)([O-])[O-])[C@H]1CC[C@H]2[C@@H]3[C@H](O)C[C@@H]4C[C@H](O)CC[C@]4(C)[C@H]3C[C@H](O)[C@]12C
- H(+) (MNXM1; mnx:PROTON), H, charge 1, SMILES [H+]
- O2 (MNXM735438; chebi:15379), O2, charge 0, SMILES O=O
- 3alpha,7alpha,12alpha-trihydroxy-5beta-cholest-24-en-26-oyl-CoA (MNXM1103943; chebi:27505), C48H78N7O20P3S, charge 0, SMILES CC(=CCC[C@@H](C)[C@H]1CC[C@H]2[C@@H]3[C@H](O)C[C@@H]4C[C@H](O)CC[C@]4(C)[C@H]3C[C@H](O)[C@]12C)C(=O)SCCNC(=O)CCNC(=O)[C@H](O)C(C)(C)COP(=O)(O)OP(=O)(O)OC[C@H]1O[C@@H](N2C=NC3=C2N=CN=C3N)[C@H](O)[C@@H]1OP(=O)(O)O
- H2O2 (MNXM732620; chebi:16240), H2O2, charge 0, SMILES [H]OO[H]

The same reaction in each source database:
- BiGG HMR_1637 (Acyl Coenzyme A Oxidase): Hydrogen peroxide + 3alpha,7alpha,12alpha-Trihydroxy-5beta-cholest-24-enoyl-CoA = O2 O2 + 3alpha,7alpha,12alpha-Trihydroxy-5beta-cholestanoyl-CoA(S)
- BiGG RE3247M (Acyl Coenzyme A Oxidase): Hydrogen peroxide + 3alpha,7alpha,12alpha-Trihydroxy-5beta-cholest-24-enoyl-CoA = O2 O2 + 25(S)-Trihydroxycoprostanoyl Coenzyme A
- BiGG RE3247X (Acyl Coenzyme A Oxidase): Hydrogen peroxide + 3alpha,7alpha,12alpha-Trihydroxy-5beta-cholest-24-enoyl-CoA = O2 O2 + 25(S)-Trihydroxycoprostanoyl Coenzyme A
